RHEA:16745: phylloquinone monooxygenase (2,3-epoxidizing)

Enzyme classification: EC 1.14.99.20, phylloquinone monooxygenase (2,3-epoxidizing)
Equation: phylloquinone + AH2 + O2 = 2,3-epoxyphylloquinone + A + H2O
Left side:
- phylloquinone: CHEBI:18067; formula C31H46O2, charge 0; SMILES CC1=C(C/C=C(\C)CCC[C@H](C)CCC[C@H](C)CCCC(C)C)C(=O)c2ccccc2C1=O
- AH2 [hydrogen donor]: CHEBI:17499; formula H2R, charge 0; SMILES [H]*[H]
- O2 [dioxygen]: CHEBI:15379; formula O2, charge 0; SMILES O=O
Right side:
- 2,3-epoxyphylloquinone: CHEBI:15759; formula C31H46O3, charge 0; SMILES C/C(=C\CC12OC1(C)C(=O)c1ccccc1C2=O)CCC[C@H](C)CCC[C@H](C)CCCC(C)C
- A [hydrogen acceptor]: CHEBI:13193; formula R, charge 0; SMILES *
- H2O [water]: CHEBI:15377; formula H2O, charge 0; SMILES O
Reaction SMILES (left to right): CC1=C(C/C=C(\C)CCC[C@H](C)CCC[C@H](C)CCCC(C)C)C(=O)C2=C(/C=C\C=C/2)C1=O.[H]*[H].O=O>>C/C(=C\CC12OC1(C)C(=O)C1=C(/C=C\C=C/1)C2=O)CCC[C@H](C)CCC[C@H](C)CCCC(C)C.*.[H]O[H]
Status: approved, chemically balanced.
Gene Ontology function: GO:0047097 phylloquinone monooxygenase (2,3-epoxidizing) activity
Cross-references: MetaCyc 1.14.99.20-RXN; KEGG R03510

Literature: PMID:4155625
